Possible Homo sapiens genes, matched automatically to the figure's text: IK, ICMT, RCE1

Caption: RAS trafficking pathway. Nascent RAS proteins leaving the polysome are rapidly modified by farnesyltransferase (FTase), which attaches a C15 farnesyl isoprenoid lipid to the cysteine of the CAAX motif. This provides them sufficient affinity for the endoplasmic reticulum (ER), where they are further modified by RAS-converting CAAX endopeptidase 1 (RCE1)-catalyzed proteolytic removal of the AAX residues, and by reversible isoprenylcysteine carboxylmethyltransferase (ICMT)-catalyzed carboxylmethylation of the now terminal farnesylated cysteine residue. By preventing the first and obligate step, FTase inhibitors (FTIs) prevent all three of these modifications. In the presence of FTIs, KRAS and NRAS are alternatively prenylated by geranylgeranyltransferase I (GGTase I), which attaches a C20 geranylgeranyl isoprenoid that allows the same subsequent processing steps. RAS trafficking to the inner leaflet of the plasma membrane (PM) requires a second membrane-targeting element that dictates the pathway it will take to the PM. NRAS and HRAS have one or two cysteine residues, respectively, that undergo reversible acylation by a Golgi-resident protein acyltransferase (PAT) to promote their trafficking to the PM. Rapid deacylation by an acyl protein thioesterase (APT1/2) frees them up to be re-acylated and trafficked back to the PM. The nonpalmitoylated pool of APT in the cytosol is the active form, and is in dynamic equilibrium with a palmitoylated pool on the Golgi. KRAS4B, which has no palmitoylatable cysteine but a stretch of 6 lysines (polybasic region) does not go to the Golgi but trafficks to the more directly to the PM, where it binds by virtue of its electrostatic charge. KRAS4A, which has a hybrid motif of a palmitoylated cysteine and a bifurcated polybasic region, undergoes an intermediate form of trafficking. Phosphodiesterase-6δ (PDE6δ) recognizes the farnesyl isoprenoid and solubilizes nonpalmitoylated RAS proteins from any compartment, thereby promoting their availability for restoration to the PM; deltarasin blocks this interaction. Not pictured: other chaperone proteins that guide the lipidated RAS proteins between and within membrane regions. Each enzyme depicted has been a target for drug discovery.
Paper: Targeting RAS Membrane Association: Back to the Future for Anti-RAS Drug Discovery?. Adrienne D. Cox, et al. Clin Cancer Res. ;21(8):1819-1827. PMC4400837, F2
Pathway figure: RAS trafficking pathway
